Organism: Bacillus subtilis 168
Source: DBTBS 4.1

Genes
Genes Synonyms Direction Genome position Function COG ID
yyzE
- 4122619..4122849 COG2190G
bglA
- 4121166..4122605 COG2723G

Operon evidence: Northern blotting
Reference: BSORF

Promoters

No Data

Terminator

Terminator sequence Absolute position Position from stop codon Free energy [kcal/mol] Downstream of
TGGTGAGGAACTATAAGAAGCGCTCGAATCGAGCACTTTTACCGTAGTGCCTGGTTCGGTTTTTTTCTGTAGAA
>>>>>>>>>>>>>>>>>>>>>>>>>>   <<<<<<<<<<<<<<<<<<<<<<<<<<<<<
4121124..4121181
-15..42
-21.4
bglA

Regulated operon: yyzE-bglA
